Pathway figure: Expression of DEGs in the starch and sucrose metabolism pathway under BR treatment
Paper: Brassinolide Alleviates Maize Silk Growth Under Water Deficit by Reprogramming Sugar Metabolism and Enhancing Antioxidant Defense. Jinrong Xu, et al. Plants (Basel). 2026 Jan;15(1). PMC12787882, F7

Caption: Expression of DEGs in the starch and sucrose metabolism pathway under BR treatment. The color scale indicates log 2 (fold change)
